# Nucleoside synthesis and metabolism
Organism: Homo sapiens
Source: scConnect, family

Members (11):
- DHFR, DHODH, GART, IMPDH1, IMPDH2, PNP, RRM1, RRM2, RRM2B, TYMS, XDH